MNXR182544: RXNQT-4300.d

Reaction: nicotinamide (MNXM216) + ADP-5-ethyl-4-methylthiazole-2-carboxylate (MNXM722955) = glycine (MNXM29) + L-cysteine (MNXM738068) + NAD(+) (MNXM8)
Not balanced or not checked.

The same reaction in each source database:
- ModelSEED rxn38703 (RXNQT-4300.d): NAD + Glycine + L-Cysteine = Nicotinamide + 2-carboxylate-4-methyl-5-beta-(ethyl adenosine 5-diphosphate) thiazole
